OptFlux repository model iAbaylyiV4: polyisoprenoid biosynthesis (E. coli)
Organism: Acinetobacter baylyi ADP1
1 reaction and 2 genes.
The model file names no subsystems; reactions are grouped by the subsystem or pathway that their identifiers have in BiGG, VMH, KEGG or MetaCyc, so a group may be only a fragment of its pathway.

1. undecaprenyl-diphosphatase (UNDECAPRENYL-DIPHOSPHATASE-RXN)
   undecaprenyl diphosphate + h2o => phosphate + undecaprenyl phosphate  (cytosol)
   Genes: ACIAD_RS07535 or ACIAD_RS03130

Genes: ACIAD_RS07535, ACIAD_RS03130